Autoimmune thyroid disease (SBML model, repository biomodels-net/path2models)

Organism: Homo sapiens
Annotated as: KEGG hsa05320

Model of “Autoimmune thyroid disease” in “Homo sapiens (human)”
The classification of autoimmune throid disease (AITD) includes Hashimoto's thyroiditis (HT) or chronic autoimmune thyroiditis and its variants, Graves' disease (GD) and autoimmune atrophic thyroiditis or primary myxedema. HT is characterized by the presence of goitre, thyroid autoantibodies against thyroid peroxidase (TPO) and thyroglobulin (Tg) in serum and varying degrees of thyroid dysfunction. During HT, self-reactive CD4+ T lymphocytes (Th) recruit B cells and CD8+ T cells (CTL) into the thyroid. Disease progression leads to the death of thyroid cells and hypothyroidism. Both autoantibodies and thyroid-specific cytotoxic T lymphocytes (CTLs) have been proposed to be responsible for autoimmune thyrocyte depletion. In GD, the TSH-R is the most important autoantigen. Antibodies directed against it mimic the effects of the hormone on thyroid cells, TSH, stimulating autonomous production of thyroxine and triiodothyronine and causing hyperthyroidism. The presence of TSH-R-blocking antibodies that bind the TSH receptor in a similar fashion to the antibodies in patients with Grave's disease but that block rather than activate the receptor explains some cases of atrophic hypothyroidism.
Original Entry
KGML comment: “Creation date: May 13, 2010 13:18:46 +0900 (GMT+09:00)”
KGML version was: 0.71

Compartments: Autoimmune thyroid disease (size 1)

Species
- T cell receptor signaling pathway: symbol qual_T_cell_receptor_signaling_pathway; KEGG hsa04660; GO:0050852. Original Kegg Entry T cell receptor signaling pathway - Homo sapiens (human)
- HLA-D: symbol qual_HLAD; KEGG hsa:100133583; KEGG hsa:3108; KEGG hsa:3109; KEGG hsa:3111; KEGG hsa:3112; KEGG hsa:3113; KEGG hsa:3115; KEGG hsa:3117. Original Kegg Entry Description for “HLA-DMA, D6S222E, DMA, HLADM, RING6”: major histocompatibility complex, class II, DM alpha Description for “HLA-DMB, D6S221E, RING7”: major histocompatibility complex, class II, DM beta Description for “HLA-DOA, HLA-DNA, HLA-DZA, HLADZ”: major histocompatibility complex, class II, DO alpha Description for “HLA-DOB, DOB, FLJ57033”: major histocompatibility complex, class II, DO beta Description for “HLA-DPA1, DP(W3), DP(W4), HLA-DP1A, HLADP, HLASB, PLT1”: major histocompatibility complex, class II, DP alpha 1 Description for “HLA-DPB1, DPB1, FLJ57621, FLJ610
- CD40LG: symbol qual_CD40LG; KEGG hsa:959; GeneID 959; OMIM:300386; Ensembl ENSG00000102245; UniProt P29965 CD40LG; hgnc HGNC:11935. Original Kegg Entry Description for “CD40LG, CD154, CD40L, HIGM1, IGM, IMD3, T-BAM, TNFSF5, TRAP, gp39, hCD40L”: CD40 ligand
- CD40: symbol qual_CD40; KEGG hsa:958; GeneID 958; OMIM:109535; Ensembl ENSG00000101017; UniProt P25942 CD40; hgnc HGNC:11919. Original Kegg Entry Description for “CD40, Bp50, CDW40, MGC9013, TNFRSF5, p50”: CD40 molecule, TNF receptor superfamily member 5
- Antigen processing and presentation: symbol qual_Antigen_processing_and_presentation; KEGG hsa04612; GO:0019885; GO:0019886; GO:0042591. Original Kegg Entry Antigen processing and presentation - Homo sapiens (human)
- Cell adhesion molecules (CAMs): symbol qual_Cell_adhesion_molecules_CAMs; KEGG hsa04514; GO:0050839. Original Kegg Entry Cell adhesion molecules (CAMs) - Homo sapiens (human)
- B cell receptor signaling pathway: symbol qual_B_cell_receptor_signaling_pathway; KEGG hsa04662; GO:0050853. Original Kegg Entry B cell receptor signaling pathway - Homo sapiens (human)
- I2: symbol qual_I2; KEGG C01382; CHEBI:17606. Original Kegg Entry I2 All given names: Iodine I2 Formula: I2
- Ancaron (TN): symbol qual_Ancaron_TN; KEGG D00636. Original Kegg Entry Cordarone (TN) All given names: Amiodarone hydrochloride (JP16/USAN) Ancaron (TN) Cordarone (TN) Formula: C25H29I2NO3. HCl
- TPO: symbol qual_TPO; KEGG hsa:7173; GeneID 7173; OMIM:606765; Ensembl ENSG00000115705; UniProt P07202 TPO; UniProt Q502Y3; UniProt Q6P534; hgnc HGNC:12015. Original Kegg Entry Description for “TPO, MSA, TDH2A, TPX”: thyroid peroxidase (EC:1.11.1.8)
- TG: symbol qual_TG; KEGG hsa:7038; GeneID 7038; OMIM:188450; Ensembl ENSG00000042832; UniProt P01266 TG; hgnc HGNC:11764. Original Kegg Entry Description for “TG, AITD3, TGN”: thyroglobulin
- TSHR: symbol qual_TSHR; KEGG hsa:7253; GeneID 7253; OMIM:603372; Ensembl ENSG00000165409; UniProt P16473 TSHR; UniProt F5GYU5 TSHR; UniProt A0PJU7 TSHR; UniProt G3V2A9 TSHR. Original Kegg Entry Description for “TSHR, CHNG1, LGR3, MGC75129, hTSHR-I”: thyroid stimulating hormone receptor
- FAS: symbol qual_FAS; KEGG hsa:355; GeneID 355; OMIM:134637; Ensembl ENSG00000026103; UniProt P25445 FAS; UniProt Q5T9P3 FAS; hgnc HGNC:11920. Original Kegg Entry Description for “FAS, ALPS1A, APO-1, APT1, CD95, FAS1, FASTM, TNFRSF6”: Fas (TNF receptor superfamily, member 6)
- FASLG: symbol qual_FASLG; KEGG hsa:356; GeneID 356; OMIM:134638; Ensembl ENSG00000117560; UniProt P48023 FASLG; UniProt Q53ZZ1; hgnc HGNC:11936. Original Kegg Entry Description for “FASLG, APT1LG1, CD178, CD95-L, CD95L, FASL, TNFSF6”: Fas ligand (TNF superfamily, member 6)
- HLA-: symbol qual_HLA; KEGG hsa:3105; KEGG hsa:3106; KEGG hsa:3107; KEGG hsa:3133; KEGG hsa:3134; KEGG hsa:3135; KEGG hsa:652614; GeneID 3105. Original Kegg Entry Description for “HLA-A, FLJ26655, HLAA”: major histocompatibility complex, class I, A Description for “HLA-B, AS, HLAB, MGC111087, SPDA1”: major histocompatibility complex, class I, B Description for “HLA-C, D6S204, FLJ27082, HLA-JY3, HLC-C, PSORS1”: major histocompatibility complex, class I, C Description for “HLA-E, DKFZp686P19218, EA1.2, EA2.1, HLA-6.2, MHC, QA1”: major histocompatibility complex, class I, E Description for “HLA-F, CDA12, HLA-5.4, HLA-CDA12, HLAF”: major histocompatibility complex, class I, F Description for “HLA-G, MHC-G”: major histocompatibility compl
- GZMB: symbol qual_GZMB; KEGG hsa:3002; GeneID 3002; OMIM:123910; Ensembl ENSG00000100453; UniProt P10144 GZMB; UniProt Q67BC3; hgnc HGNC:4709; EC 3.4.21.79. Original Kegg Entry Description for “GZMB, CCPI, CGL-1, CGL1, CSP-B, CSPB, CTLA1, CTSGL1, HLP, SECT”: granzyme B (granzyme 2, cytotoxic T-lymphocyte-associated serine esterase 1) (EC:3.4.21.79)
- PRF1: symbol qual_PRF1; KEGG hsa:5551; GeneID 5551; OMIM:170280; Ensembl ENSG00000180644; UniProt P14222 PRF1; hgnc HGNC:9360. Original Kegg Entry Description for “PRF1, FLH2, HPLH2, MGC65093, P1, PFN1, PFP”: perforin 1 (pore forming protein)
- Apoptosis: symbol qual_Apoptosis; KEGG hsa04210; GO:0006915. Original Kegg Entry Apoptosis - Homo sapiens (human)
- Complement and coagulation cascades: symbol qual_Complement_and_coagulation_cascades; KEGG hsa04610. Original Kegg Entry Complement and coagulation cascades - Homo sapiens (human)
- CGA: symbol qual_CGA; KEGG hsa:1081; KEGG hsa:7252; GeneID 1081; GeneID 7252; OMIM:118850; OMIM:188540; Ensembl ENSG00000135346; Ensembl ENSG00000134200. Original Kegg Entry Description for “CGA, CG-ALPHA, FSHA, GPHA1, GPHa, HCG, LHA, TSHA”: glycoprotein hormones, alpha polypeptide Description for “TSHB, TSH-BETA”: thyroid stimulating hormone, beta
- T3: symbol qual_T3; KEGG C02465; CHEBI:18258. Original Kegg Entry T3 All given names: Triiodothyronine 3,3'5-Triiodo-L-thyronine L-3,5,3'-Triiodothyronine 3,5,3'-Triiodothyronine Liothyronine 3,5,3'-Triiodo-L-thyronine T3 Formula: C15H12I3NO4
- T4: symbol qual_T4; KEGG C01829; CHEBI:18332. Original Kegg Entry T4 All given names: Thyroxine Levothyroxin L-Thyroxine O-(4-Hydroxy-3,5-diidophenyl)-3,5-diiodo-L-tyrosine 3,5,3'5'-Tetraiodo-L-thyronine T4 Formula: C15H11I4NO4
- CTLA4: symbol qual_CTLA4; KEGG hsa:1493; GeneID 1493; OMIM:123890; Ensembl ENSG00000163599; UniProt P16410 CTLA4; hgnc HGNC:2505. Original Kegg Entry Description for “CTLA4, CD, CD152, CELIAC3, CTLA-4, GRD4, GSE, ICOS, IDDM12”: cytotoxic T-lymphocyte-associated protein 4
- HLA-DRB3: symbol qual_HLADRB3; KEGG hsa:3125; GeneID 3125; OMIM:612735; UniProt P79483 HLA-DRB3; hgnc HGNC:4951. Original Kegg Entry Description for “HLA-DRB3, HLA-DR3B, HLA-DRB1, MGC117330”: major histocompatibility complex, class II, DR beta 3
- IL4: symbol qual_IL4; KEGG hsa:3565; GeneID 3565; OMIM:147780; Ensembl ENSG00000113520; UniProt P05112 IL4; UniProt D4HNR6; UniProt Q5FC01; hgnc HGNC:6014. Original Kegg Entry Description for “IL4, BCGF-1, BCGF1, BSF-1, BSF1, IL-4, MGC79402”: interleukin 4
- IL5: symbol qual_IL5; KEGG hsa:3567; GeneID 3567; OMIM:147850; Ensembl ENSG00000113525; UniProt P05113 IL5; hgnc HGNC:6016. Original Kegg Entry Description for “IL5, EDF, IL-5, TRF”: interleukin 5 (colony-stimulating factor, eosinophil)
- IL2: symbol qual_IL2; KEGG hsa:3558; GeneID 3558; OMIM:147680; Ensembl ENSG00000109471; UniProt P60568 IL2; UniProt Q0GK43; hgnc HGNC:6001. Original Kegg Entry Description for “IL2, IL-2, TCGF, lymphokine”: interleukin 2
- IFNA: symbol qual_IFNA; KEGG hsa:3439; KEGG hsa:3440; KEGG hsa:3441; KEGG hsa:3442; KEGG hsa:3443; KEGG hsa:3444; KEGG hsa:3445; KEGG hsa:3446. Original Kegg Entry Description for “IFNA1, IFL, IFN, IFN-ALPHA, IFN-alphaD, IFNA13, IFNA@, MGC138207, MGC138505, MGC138507”: interferon, alpha 1 Description for “IFNA2, IFN-alphaA, IFNA, INFA2, MGC125764, MGC125765”: interferon, alpha 2 Description for “IFNA4, IFN-alpha4a, INFA4, MGC142200”: interferon, alpha 4 Description for “IFNA5, IFN-alphaG, INFA5”: interferon, alpha 5 Description for “IFNA6, IFN-alphaK”: interferon, alpha 6 Description for “IFNA7, IFN-alphaJ, IFNA-J”: interferon, alpha 7 Description for “IFNA8, IFN-alphaB”: interferon, alpha 8 Description for “IFNA10, IFN-alphaC, MGC119
- CD8: symbol qual_CD8; KEGG hsa:941; KEGG hsa:942; GeneID 941; GeneID 942; OMIM:112203; OMIM:601020; Ensembl ENSG00000121594; Ensembl ENSG00000114013. Original Kegg Entry Description for “CD80, B7, B7-1, B7.1, BB1, CD28LG, CD28LG1, LAB7”: CD80 molecule Description for “CD86, B7-2, B7.2, B70, CD28LG2, LAB72, MGC34413”: CD86 molecule
- CD28: symbol qual_CD28; KEGG hsa:940; GeneID 940; OMIM:186760; Ensembl ENSG00000178562; UniProt P10747 CD28; UniProt B4E0L1; hgnc HGNC:1653. Original Kegg Entry Description for “CD28, MGC138290, Tp44”: CD28 molecule
- CD86: symbol qual_CD86; KEGG hsa:942; GeneID 942; OMIM:601020; Ensembl ENSG00000114013; UniProt P42081 CD86; UniProt A8K632; UniProt B7Z2F3 CD86; UniProt B7Z702 CD86. Original Kegg Entry Description for “CD86, B7-2, B7.2, B70, CD28LG2, LAB72, MGC34413”: CD86 molecule
- IL10: symbol qual_IL10; KEGG hsa:3586; GeneID 3586; OMIM:124092; Ensembl ENSG00000136634; UniProt P22301 IL10; UniProt Q6FGW4; hgnc HGNC:5962. Original Kegg Entry Description for “IL10, CSIF, IL-10, IL10A, MGC126450, MGC126451, TGIF”: interleukin 10

Logical rules
- CD40: 
   inputs: CD40LG (activates)
- CD28: 
   inputs: CD8 (activates)
- CD40: 
   inputs: CD40LG (activates)
- FAS: 
   inputs: FASLG (activates)
- CD28: 
   inputs: CD86 (activates)